MNXR101864: NADH dehydrogenase (ubiquinone-8 & 3 protons)

Reaction: 3 PMF (MNXM01) [side 1] + NADH (MNXM10) [side 1] + ubiquinone-8 (MNXM1368798) [side 1] + H(+) (MNXM1) [side 1] = 3 PMF (MNXM01) [side 2] + ubiquinol-8 (MNXM191) [side 1] + NAD(+) (MNXM8) [side 1]
Mass and charge balanced. Transport between compartments.
Compounds:
- PMF (MNXM01; mnx:PMF), H, charge 1, SMILES [H+]
- NADH (MNXM10; chebi:57945), C21H27N7O14P2, charge -2, SMILES NC(=O)C1=CN([C@@H]2O[C@H](COP(=O)([O-])OP(=O)([O-])OC[C@H]3O[C@@H](N4C=NC5=C4N=CN=C5N)[C@H](O)[C@@H]3O)[C@@H](O)[C@H]2O)C=CC1
- ubiquinone-8 (MNXM1368798; chebi:61683), C49H74O4, charge 0, SMILES COC1=C(OC)C(=O)C(C/C=C(\C)CC/C=C(\C)CC/C=C(\C)CC/C=C(\C)CC/C=C(\C)CC/C=C(\C)CC/C=C(\C)CCC=C(C)C)=C(C)C1=O
- H(+) (MNXM1; mnx:PROTON), H, charge 1, SMILES [H+]
- ubiquinol-8 (MNXM191; chebi:61682), C49H76O4, charge 0, SMILES COC1=C(O)C(C)=C(C/C=C(\C)CC/C=C(\C)CC/C=C(\C)CC/C=C(\C)CC/C=C(\C)CC/C=C(\C)CC/C=C(\C)CCC=C(C)C)C(O)=C1OC
- NAD(+) (MNXM8; chebi:57540), C21H26N7O14P2, charge -1, SMILES NC(=O)C1=CC=C[N+]([C@@H]2O[C@H](COP(=O)([O-])OP(=O)([O-])OC[C@H]3O[C@@H](N4C=NC5=C4N=CN=C5N)[C@H](O)[C@@H]3O)[C@@H](O)[C@H]2O)=C1
EC numbers: 1.6.5.3 (Transferred entry: 7.1.1.2)

The same reaction in each source database:
- BiGG NADH16 (NADH dehydrogenase (ubiquinone-8 & 3 protons)): Nicotinamide adenine dinucleotide [cytosol] + Ubiquinol-8 [cytosol] + 3 H+ [extracellular] = 4 H+ [cytosol] + Nicotinamide adenine dinucleotide - reduced [cytosol] + Ubiquinone-8 [cytosol]
- BiGG NADH16pp (NADH dehydrogenase (ubiquinone-8 & 3 protons) (periplasm)): Nicotinamide adenine dinucleotide [cytosol] + Ubiquinol-8 [cytosol] + 3 H+ [periplasm] = 4 H+ [cytosol] + Nicotinamide adenine dinucleotide - reduced [cytosol] + Ubiquinone-8 [cytosol]
- ModelSEED rxn08972 (NADH dehydrogenase (ubiquinone-8 & 3 protons) (periplasm); NADH dehydrogenase (ubiquinone-8 & 3 protons); NADH16pp): NADH [inside] + 4 H+ [inside] + Ubiquinone-8 [inside] = NAD [inside] + 3 H+ [outside] + Ubiquinol-8 [inside]
- ModelSEED rxn30496 (NADH dehydrogenase (ubiquinone-8 & 3 protons); NADH21): NADH [inside] + 4 H+ [inside] + Ubiquinone-8 [inside] = NAD [inside] + 3 H+ [outside] + Ubiquinol-8 [inside]
- VMH NADH16: 4 h [cytosol] + Nicotinamide adenine dinucleotide - reduced [cytosol] + Ubiquinone-8 [cytosol] => 3 h [extracellular] + Nicotinamide adenine dinucleotide [cytosol] + Ubiquinol-8 [cytosol]
